Tyrosine, Tryptophan, and Phenylalanine Metabolism in Staphylococcus aureus subsp. aureus N315
Subsystem of iSB619, a genome-scale metabolic model of Staphylococcus aureus subsp. aureus N315. It holds 17 reactions and 20 genes.

1. 3-deoxy-D-arabino-heptulosonate 7-phosphate synthetase (DDPA), EC 2.5.1.54
   D-Erythrose 4-phosphate + H2O + Phosphoenolpyruvate -> 2-Dehydro-3-deoxy-D-arabino-heptonate 7-phosphate + Phosphate  (cytosol)
   Genes: SA_RS08790

2. 3-dehydroquinate synthase (DHQS), EC 4.2.3.4
   2-Dehydro-3-deoxy-D-arabino-heptonate 7-phosphate -> 3-Dehydroquinate + Phosphate  (cytosol)
   Genes: SA_RS07345

3. 3-dehydroquinate dehydratase, irreversible (DHQTi), EC 4.2.1.10
   3-Dehydroquinate <-> 3-Dehydroshikimate + H2O  (cytosol)
   Genes: SA_RS04310

4. Shikimate dehydrogenase (SHK3Dr), EC 1.1.1.25, 1.1.1.282
   3-Dehydroshikimate + H+ + NADPH <-> NADP+ + Shikimate  (cytosol)
   Genes: SA_RS08035

5. Shikimate kinase (SHKK), EC 2.7.1.71
   ATP + Shikimate -> ADP + H+ + Shikimate 5-phosphate  (cytosol)
   Genes: SA_RS07740

6. 3-phosphoshikimate 1-carboxyvinyltransferase (PSCVT), EC 2.5.1.19
   Phosphoenolpyruvate + Shikimate 5-phosphate <-> 5-O-(1-Carboxyvinyl)-3-phosphoshikimate + Phosphate  (cytosol)
   Genes: SA_RS07340

7. Chorismate synthase (CHORS), EC 4.2.3.5
   5-O-(1-Carboxyvinyl)-3-phosphoshikimate -> Chorismate + Phosphate  (cytosol)
   Genes: SA_RS07350

8. Chorismate mutase (CHORM), EC 5.4.99.5
   Chorismate -> Prephenate  (cytosol)
   Genes: SA_RS08790

9. Prephenate dehydrogenase (PPND), EC 1.3.1.12
   NAD+ + Prephenate -> 3-(4-Hydroxyphenyl)pyruvate + CO2 + NADH  (cytosol)
   Genes: SA_RS06810

10. Prephenate dehydratase (PPNDH), EC 4.2.1.91, 4.2.1.51
   H+ + Prephenate -> CO2 + H2O + Phenylpyruvate  (cytosol)
   Genes: SA_RS09935

11. Phenylalanine transaminase (PHETA1), EC 2.6.1.57, 2.6.1.5, 2.6.1.9, 2.6.1.1
   2-Oxoglutarate + L-Phenylalanine <-> L-Glutamate + Phenylpyruvate  (cytosol)
   Genes: SA_RS03865 or SA_RS14135

12. Anthranilate synthase (ANS), EC 4.1.3.27
   Chorismate + L-Glutamine -> Anthranilate + L-Glutamate + H+ + Pyruvate  (cytosol)
   Genes: SA_RS06820 and (SA_RS03805 or SA_RS06825)

13. Anthranilate phosphoribosyltransferase (ANPRT), EC 2.4.2.18
   Anthranilate + 5-Phospho-alpha-D-ribose 1-diphosphate -> Diphosphate + N-(5-Phospho-D-ribosyl)anthranilate  (cytosol)
   Genes: SA_RS06830

14. Phosphoribosylanthranilate isomerase (irreversible) (PRAIi), EC 5.3.1.24
   N-(5-Phospho-D-ribosyl)anthranilate <-> 1-(2-Carboxyphenylamino)-1-deoxy-D-ribulose 5-phosphate  (cytosol)
   Genes: SA_RS06840

15. Indole-3-glycerol-phosphate synthase (IGPS), EC 4.1.1.48
   1-(2-Carboxyphenylamino)-1-deoxy-D-ribulose 5-phosphate + H+ -> C'-(3-Indolyl)-glycerol 3-phosphate + CO2 + H2O  (cytosol)
   Genes: SA_RS06835

16. Tryptophan synthase (indoleglycerol phosphate) (TRPS1), EC 4.2.1.20
   C'-(3-Indolyl)-glycerol 3-phosphate + L-Serine -> Glyceraldehyde 3-phosphate + H2O + L-Tryptophan  (cytosol)
   Genes: SA_RS06850 and SA_RS06845

17. Serine O-acetyltransferase (SERAT), EC 2.3.1.30
   Acetyl-CoA + L-Serine <-> O-Acetyl-L-serine + CoA  (cytosol)
   Genes: SA_RS02865

Genes: SA_RS08790, SA_RS07350, SA_RS06830, SA_RS07345, SA_RS06835, SA_RS03865, SA_RS14135, SA_RS06810, SA_RS09935, SA_RS06840, SA_RS07340, SA_RS02865, SA_RS08035, SA_RS07740, SA_RS06850, SA_RS06845, SA_RS06820, SA_RS03805, SA_RS06825, SA_RS04310